A compound

## Properties
  Formula: C29H33NO11
  Exact mass: 571.2054
  Mol weight: 571.57

## Reactions
  epsilon-Rhodomycin T + H2O <=> this compound + Methanol (R09337, EC 3.1.1.95)
  this compound + Oxygen + 2 Glutathione <=> beta-Rhodomycin + CO2 + H2O + Glutathione disulfide (R09338)

## Pathways
  Biosynthesis of type II polyketide products (map01057)
  Biosynthesis of secondary metabolites (map01110)

## Classification
  Lipids > PK  Polyketides > PK13 Aromatic polyketides > PK1305 Anthracyclinones

The compound described above: 15-Demethoxy-epsilon-rhodomycin
KEGG compound C18641

## Cross-references
  PubChem: 124489315
  ChEBI: 81878
